MNXR146321: 2'-deoxyguanosine 5'-diphosphate:oxidized-thioredoxin 2'-oxidoreductase

Reaction: GDP (MNXM1103285) + Thioredoxin (MNXM741334) = dGDP (MNXM436) + Thioredoxin disulfide (MNXM729077) + H2O (WATER)
Mass and charge balanced.
Compounds:
- GDP (MNXM1103285; chebi:58189), C10H12N5O11P2, charge -3, SMILES NC1=NC2=C(N=CN2[C@@H]2O[C@H](COP(=O)([O-])OP(=O)([O-])[O-])[C@@H](O)[C@H]2O)C(=O)N1
- Thioredoxin (MNXM741334; keggC:C00342), C10H14N4O4S2*4, charge 0, SMILES [*]N[C@@H](CS)C(=O)N[C@@H]([*])C(=O)N[C@@H]([*])C(=O)N[C@@H](CS)C([*])=O
- dGDP (MNXM436; chebi:58595), C10H12N5O10P2, charge -3, SMILES NC1=NC2=C(N=CN2[C@H]2C[C@H](O)[C@@H](COP(=O)([O-])OP(=O)([O-])[O-])O2)C(=O)N1
- Thioredoxin disulfide (MNXM729077; keggC:C00343), C10H12N4O4S2*4, charge 0, SMILES [*]N[C@H]1CSSC[C@@H](C([*])=O)NC(=O)[C@H]([*])NC(=O)[C@H]([*])NC1=O
- H2O (WATER; mnx:WATER), H2O, charge 0, SMILES [H]O[H]
EC numbers: 1.17.4.1 (ribonucleoside-diphosphate reductase)

The same reaction in each source database:
- KEGG R02019 (2'-deoxyguanosine 5'-diphosphate:oxidized-thioredoxin 2'-oxidoreductase): dGDP + Thioredoxin disulfide + H2O <=> GDP + Thioredoxin
